A pathway curated in 40 organisms.

Sub-pathway: myo-inositol from D-glucose 6-phosphate
Step 1 of 2:
- Inositol-3-phosphate synthase (EC 5.5.1.4), 19 proteins: D-glucose 6-phosphate = 1D-myo-inositol 3-phosphate
- Inositol-3-phosphate synthase 1 (EC 5.5.1.4), 10 proteins: D-glucose 6-phosphate = 1D-myo-inositol 3-phosphate
- Inositol-3-phosphate synthase isozyme 1 (EC 5.5.1.4), 1 protein: D-glucose 6-phosphate = 1D-myo-inositol 3-phosphate
- Inositol-3-phosphate synthase isozyme 2 (EC 5.5.1.4), 1 protein: D-glucose 6-phosphate = 1D-myo-inositol 3-phosphate
- Probable inositol 3-phosphate synthase isozyme 3 (EC 5.5.1.4), 1 protein: D-glucose 6-phosphate = 1D-myo-inositol 3-phosphate
- Inositol-3-phosphate synthase 1-A (EC 5.5.1.4), 1 protein: D-glucose 6-phosphate = 1D-myo-inositol 3-phosphate
- Inositol-3-phosphate synthase 1-B (EC 5.5.1.4), 1 protein: D-glucose 6-phosphate = 1D-myo-inositol 3-phosphate
Step 2 of 2:
- Inositol monophosphatase 1 (EC 3.1.3.25, 3.1.3.94), 7 proteins: a myo-inositol phosphate + H2O = myo-inositol + phosphate; 1D-myo-inositol 1-phosphate + H2O = myo-inositol + phosphate; 1D-myo-inositol 2-phosphate + H2O = myo-inositol + phosphate; 1D-myo-inositol 3-phosphate + H2O = myo-inositol + phosphate; 1D-myo-inositol 4-phosphate + H2O = myo-inositol + phosphate; 1D-myo-inositol 5-phosphate + H2O = myo-inositol + phosphate; 1D-myo-inositol 6-phosphate + H2O = myo-inositol + phosphate; scyllo-inositol 1-phosphate + H2O = scyllo-inositol + phosphate; alpha-D-galactose 1-phosphate + H2O = D-galactose + phosphate; alpha-D-glucose 1-phosphate + H2O = D-glucose + phosphate; D-glucose 6-phosphate + H2O = D-glucose + phosphate; beta-D-fructose 1-phosphate + H2O = D-fructose + phosphate; glycerol 2-phosphate + H2O = glycerol + phosphate; adenosine 2'-phosphate + H2O = adenosine + phosphate
- Inositol monophosphatase 2 (EC 3.1.3.25), 5 proteins: a myo-inositol phosphate + H2O = myo-inositol + phosphate
- Inositol monophosphatase 3 (EC 3.1.3.25), 4 proteins: a myo-inositol phosphate + H2O = myo-inositol + phosphate
- Inositol monophosphatase 1 (EC 3.1.3.25), 2 proteins: a myo-inositol phosphate + H2O = myo-inositol + phosphate
- Putative inositol monophosphatase 3 (EC 3.1.3.25), 2 proteins: a myo-inositol phosphate + H2O = myo-inositol + phosphate
- Inositol-1-monophosphatase SuhB (EC 3.1.3.25), 2 proteins: a myo-inositol phosphate + H2O = myo-inositol + phosphate
- Bifunctional phosphatase IMPL2, chloroplastic (EC 3.1.3.15, 3.1.3.25, 3.1.3.93), 1 protein: a myo-inositol phosphate + H2O = myo-inositol + phosphate; L-histidinol phosphate + H2O = L-histidinol + phosphate; beta-L-galactose 1-phosphate + H2O = L-galactose + phosphate
- Phosphatase IMPL1, chloroplastic (EC 3.1.3.25), 1 protein: a myo-inositol phosphate + H2O = myo-inositol + phosphate
- Inositol-phosphate phosphatase (EC 3.1.3.25, 3.1.3.93), 1 protein: a myo-inositol phosphate + H2O = myo-inositol + phosphate; beta-L-galactose 1-phosphate + H2O = L-galactose + phosphate
- Inositol monophosphatase ttx-7 (EC 3.1.3.25, 3.1.3.94), 1 protein: a myo-inositol phosphate + H2O = myo-inositol + phosphate; alpha-D-galactose 1-phosphate + H2O = D-galactose + phosphate
- Inositol monophosphatase (EC 3.1.3.25, 3.1.3.94), 1 protein: a myo-inositol phosphate + H2O = myo-inositol + phosphate; alpha-D-galactose 1-phosphate + H2O = D-galactose + phosphate
- Inositol-1-monophosphatase ImpA (EC 3.1.3.25), 1 protein: a myo-inositol phosphate + H2O = myo-inositol + phosphate
- Probable inositol 1-monophosphatase ImpA (EC 3.1.3.25), 1 protein: a myo-inositol phosphate + H2O = myo-inositol + phosphate
- Inositol monophosphatase (EC 3.1.3.25), 1 protein: a myo-inositol phosphate + H2O = myo-inositol + phosphate

Pathway: myo-inositol biosynthesis (polyol metabolism).
